MNXR121285: reaction in the MetaNetX namespace

Reaction: diphosphate (MNXM11) + AMP (MNXM728294) + a 2'-phospho-[ligated tRNA] (MNXM730777) = a 5' half-tRNA molecule with a 2' phosphate on its 3' end (MNXM148933) + ATP (MNXM3) + 5'-phospho-ribonucleotide-[tRNAHis] (MNXM727580)
Mass and charge balanced.
EC numbers: 6.5.1

The same reaction in each source database:
- MetaCyc RXN-17941: a 5' half-tRNA molecule with a 2' phosphate on its 3' end + a 3' half-tRNA molecule with a phosphate on its 5' end + ATP => a 2'-phospho-[ligated tRNA] + AMP + diphosphate
